BtsR regulon
Escherichia coli K-12 MG1655, RegulonDB 14.5

YehT has similarity to two-component system response regulator proteins . Overproduction causes a drug resistance phenotype .

Encoded by: btsR
Also called: BtsR; YehT
Active forms: phosphorylated DNA-binding transcriptional dual regulator BtsR
Regulator type: transcription factor
Targets: 15 genes (1 activated, 14 repressed, 0 both)
Sequences: binding site in capitals, flanks in lower case

Regulated transcription units and genes:
- btsT (promoter yjiYp, sigma38): btsT, pyruvate:H+ symporter
    activator when phosphorylated, site cgcaaaactgACCGCTTACATCCCTAAAATAACCACTCAgttatttacc at -62.0 from the transcription start; confirmed evidence (binding of purified proteins; site mutation; automated inference based on sequence pattern discovery; gene expression analysis; high-throughput genomic selex-chip evidence). PMID 22685278, 31834370
- csgBAC (promoter csgBp, sigma70): csgB, curlin, minor subunit; csgA, curlin; csgC, curlin chaperone
    repressor when phosphorylated, site aaatgatttaATTTCTTAAATgtacgaccag at 62.0 from the transcription start; strong evidence (automated inference based on sequence pattern discovery; high-throughput genomic selex-chip evidence; gene expression analysis). PMID 31834370
- csgDEFG (promoter csgDp1, sigma70): csgD, DNA-binding transcriptional dual regulator CsgD; csgE, curli assembly component CsgE; csgF, curli assembly component CsgF; csgG, curli secretion channel
    repressor when phosphorylated, site ttaacacttgATTTAAGATTTgtaatggcta at -25.0 from the transcription start; strong evidence (automated inference based on sequence pattern discovery; high-throughput genomic selex-chip evidence; gene expression analysis). PMID 31834370
    repressor when phosphorylated, site atattttaccCATTTAGGGCTgatttattac at 37.0 from the transcription start; strong evidence (automated inference based on sequence pattern discovery; high-throughput genomic selex-chip evidence; gene expression analysis). PMID 31834370
- pdhR-aceEF-lpdA (promoter pdhRp, sigma70): pdhR, DNA-binding transcriptional dual regulator PdhR; aceE, pyruvate dehydrogenase E1 component; aceF, pyruvate dehydrogenase E2 subunit; lpd, lipoamide dehydrogenase
    repressor when phosphorylated, site aaaattggtaAGTGAATCGGTtcaattcgga at -188.0 from the transcription start; strong evidence (automated inference based on sequence pattern discovery; high-throughput genomic selex-chip evidence; gene expression analysis). PMID 31834370
    repressor when phosphorylated, site tgaattaaaaATCACAAAATTggtaagtgaa at -203.0 from the transcription start; strong evidence (automated inference based on sequence pattern discovery; high-throughput genomic selex-chip evidence; gene expression analysis). PMID 31834370
- mdh (promoter mdhp1, sigma70): mdh, malate dehydrogenase
    repressor when phosphorylated, site gtgactacacATTCTTGAGATgtggtcattg at -49.0 from the transcription start; strong evidence (automated inference based on sequence pattern discovery; high-throughput genomic selex-chip evidence; gene expression analysis). PMID 31834370
    repressor when phosphorylated, site taaatgcataAACGCTAAACTtgcgtgacta at -73.0 from the transcription start; strong evidence (automated inference based on sequence pattern discovery; high-throughput genomic selex-chip evidence; gene expression analysis). PMID 31834370
    repressor when phosphorylated, site cacctgttggAATGTTGCGCTaatgcataag at -145.0 from the transcription start; strong evidence (automated inference based on sequence pattern discovery; high-throughput genomic selex-chip evidence; gene expression analysis). PMID 31834370
- yobF-cspC (promoter yobFp1, sigma70): yobF, DUF2527 domain-containing protein YobF; cspC, transcription antiterminator and regulator of mRNA stability CspC
    repressor when phosphorylated, site ggtaattaatAGCCGTTAACTgactgtttta at -138.0 from the transcription start; strong evidence (automated inference based on sequence pattern discovery; high-throughput genomic selex-chip evidence; gene expression analysis). PMID 31834370
    repressor when phosphorylated, site aatttacaatCCCTTTGGGGAttgacttctc at -174.0 from the transcription start; strong evidence (automated inference based on sequence pattern discovery; high-throughput genomic selex-chip evidence; gene expression analysis). PMID 31834370
    repressor when phosphorylated, site ttttttgctcATTCATCAATTtttcttattt at -207.0 from the transcription start; strong evidence (automated inference based on sequence pattern discovery; high-throughput genomic selex-chip evidence; gene expression analysis). PMID 31834370
- pdhR-aceEF-lpdA (promoter pdhRp2, sigma38): pdhR, DNA-binding transcriptional dual regulator PdhR; aceE, pyruvate dehydrogenase E1 component; aceF, pyruvate dehydrogenase E2 subunit; lpd, lipoamide dehydrogenase
    repressor when phosphorylated, site tgaattaaaaATCACAAAATTggtaagtgaa at -203.0 from the transcription start; strong evidence (automated inference based on sequence pattern discovery; high-throughput genomic selex-chip evidence; gene expression analysis). PMID 31834370
    repressor when phosphorylated, site aaaattggtaAGTGAATCGGTtcaattcgga at -188.0 from the transcription start; strong evidence (automated inference based on sequence pattern discovery; high-throughput genomic selex-chip evidence; gene expression analysis). PMID 31834370
- csgBAC (promoter csgBp2, sigma38): csgB, curlin, minor subunit; csgA, curlin; csgC, curlin chaperone
    repressor when phosphorylated, site aaatgatttaATTTCTTAAATgtacgaccag at 62.0 from the transcription start; strong evidence (automated inference based on sequence pattern discovery; high-throughput genomic selex-chip evidence; gene expression analysis). PMID 31834370
- csgDEFG (promoter csgDp3, sigma38): csgD, DNA-binding transcriptional dual regulator CsgD; csgE, curli assembly component CsgE; csgF, curli assembly component CsgF; csgG, curli secretion channel
    repressor when phosphorylated, site atattttaccCATTTAGGGCTgatttattac at 37.0 from the transcription start; strong evidence (automated inference based on sequence pattern discovery; high-throughput genomic selex-chip evidence; gene expression analysis). PMID 31834370
    repressor when phosphorylated, site ttaacacttgATTTAAGATTTgtaatggcta at -25.0 from the transcription start; strong evidence (automated inference based on sequence pattern discovery; high-throughput genomic selex-chip evidence; gene expression analysis). PMID 31834370
